GPAT4 (Homo sapiens): relations recorded in Recon X
Pathway Commons derived these pairs by rule from the database's reactions. Any PMIDs belong to those reactions, and may not test the pair.

GPAT4 catalyses a step that follows the step catalysed by SLC27A4 [PMID 9, 2009, 10518211, 12856180, 20086080].
GPAT4 catalyses a step that precedes the step catalysed by AACS [PMID 7061490, 9212163, 9461603, 10843999, 12623130, 15367102 and 12 more]; ACAT2 [PMID 15733928]; ACLY [PMID 1371749, 2295639, 9212163, 9461603, 15367102, 16495223 and 16 more]; ACOT12 [PMID 238571, 2901103, 10843999, 14086739]; ACOT6 [PMID 9153233, 10092594, 10578051, 10817395, 10944470, 11013297 and 4 more]; ACP2 [PMID 3741411, 6884990, 10884298, 12239217, 12543708, 15026425]; ACP3 [PMID 3741411, 6884990, 10884298, 12239217, 12543708, 15026425]; ACP5 [PMID 3741411, 6884990, 10884298, 12239217, 12543708, 15026425]; ACP6 [PMID 3741411, 6884990, 10884298, 12239217, 12543708, 15026425]; ACSBG2 [PMID 9212163, 9461603, 10954726, 12975357, 15367102, 16371355 and 12 more]; ACSL1 [PMID 1531127, 9212163, 9461603, 10548543, 15292367, 15367102 and 12 more]; ACSL3 [PMID 1531127, 9212163, 9461603, 10548543, 11889465, 12525535 and 16 more]; ACSL4 [PMID 9212163, 9461603, 11889465, 12525535, 15292367, 15367102 and 12 more]; ACSL5 [PMID 1531127, 9212163, 9461603, 10548543, 15367102, 16495223 and 11 more]; ACSS2 [PMID 9212163, 9461603, 10843999, 12623130, 15367102, 16495223 and 9 more]; ALDH1A3 [PMID 6884990, 12810727]; ALDH3A1 [PMID 6884990, 12810727]; ALDH3B1 [PMID 6884990, 12810727]; ALDH3B2 [PMID 6884990, 12810727]; ALPG [PMID 3741411, 6884990, 10884298, 12239217, 12543708, 15026425]; ALPI [PMID 3741411, 6884990, 10884298, 12239217, 12543708, 15026425]; ALPL [PMID 3741411, 6884990, 10884298, 12239217, 12543708, 15026425]; ALPP [PMID 3741411, 6884990, 10884298, 12239217, 12543708, 15026425]; BAAT [PMID 9153233, 10092594, 10578051, 10817395, 10884298, 10944470 and 6 more]; CDS1 [PMID 3718705, 9212163, 9407135, 9461603, 15367102, 16495223 and 7 more].
GPAT4 catalyses a step that precedes the step catalysed by CHAT [PMID 10861222]; CPT1A [PMID 44, 3955080, 7551818, 7977144, 8214594, 8491807 and 29 more]; CPT1B [PMID 44, 3955080, 7551818, 7977144, 8214594, 8491807 and 29 more]; CPT1C [PMID 44, 3955080, 7551818, 7977144, 8214594, 8491807 and 28 more]; CPT2 [PMID 44, 1528846, 3955080, 7551818, 7977144, 8214594 and 29 more]; DGKA; DGKB; DGKD; DGKG; DGKH; DGKI; DGKQ; DGKZ; ENPP1 [PMID 3741411, 6884990, 10884298, 12239217, 12543708, 15026425]; FASN [PMID 11756679, 15507492]; GLYCTK [PMID 4561013, 12815048]; GPD2 [PMID 1924964, 2009071, 2884217, 7341659, 10843999]; IDH1 [PMID 1735445, 1988962, 2355017, 6361812, 7892212]; IDH2 [PMID 1735445, 1988962, 2355017, 6361812, 7892212]; LEFTY1 [PMID 438652, 6173037, 10749848, 10884298, 15026425]; NUDT12 [PMID 3741411, 6884990, 10884298, 12239217, 12543708, 15026425]; PLD2 [PMID 3135804, 11182251]; PLPP1; PLPP2; PLPP3.
GPAT4 catalyses a step that precedes the step catalysed by PYCR1 [PMID 438652, 6173037, 10749848, 10884298, 15026425]; PYCR2 [PMID 438652, 6173037, 10749848, 10884298, 15026425]; PYCR3 [PMID 438652, 6173037, 10749848, 10884298, 15026425]; SLC25A16 [PMID 9212163, 9461603, 11158296, 14598172, 15367102, 16495223 and 11 more]; SLC27A2 [PMID 9212163, 9461603, 10198260, 10479480, 10749848, 11591435 and 18 more]; SLC27A3 [PMID 16357361, 16868315, 17495600, 17901542]; SLC27A4 [PMID 9, 2009, 10518211, 12856180, 15653672, 16357361 and 4 more]; SLC27A5 [PMID 9212163, 9461603, 10479480, 10749848, 11980911, 15367102 and 14 more]; SLC27A6 [PMID 16357361, 16868315, 17495600, 17901542].
GPAT4 controls consumption of 1-octadec-9-enoylglycero-3-phosphate.
GPAT4 controls production of coenzyme A(4-) [PMID 9212163, 9461603, 15367102, 16495223, 16620771, 16704971 and 7 more]; phosphatidate(2-) [PMID 9212163, 9461603, 15367102, 16495223, 16620771, 16704971 and 5 more].